Pathway figure: Targeting Molecular Mediators of Ferroptosis and Oxidative Stress for Neurological Disorders
Paper: Targeting Molecular Mediators of Ferroptosis and Oxidative Stress for Neurological Disorders. Jing Li, et al. Oxid Med Cell Longev. 2022;2022:3999083. PMC9337979, F2

Caption: The top schematic is a summary of oxidative stress mechanisms in neurological disorders. Under homeostatic conditions, Nrf2 binds with Keap1 and remains inactive. Nrf2-keap1 is also regulated by PI3K-Akt pathway. Under pathological conditions (neurological disorders) cause oxidative stress, Nrf2 and Keap1 will be separated. Nrf2 enters the nucleus and combines with MAF and ARE to activate antioxidant metabolic genes and play an antioxidant role. In addition, Nrf2 can activate GPX4 and be inhibited by Keap1. Both TCA cycle in mitochondria and Fenton reaction involving Fe2+ can cause oxidative stress by producing ROS. NAC, as a precursor of GPX4 and L-cysteine, affects oxidative stress through systemXC− and GPX4. In addition, NAC can interfere with glutamate homeostasis and participate in the occurrence of a variety of nervous system diseases. NOX can produce ROS and cause oxidative stress under the action of a variety of regulatory factors. The bottom table is a summary of several molecules that affect oxidative stress in neurological disorders, including their action targets, action modes, and action results. Abbreviations: Akt: protein kinase B; ARE: antioxidant response element; ETC: electron transport chain; GPX4: glutathione peroxidase 4; Keap1: Kelch-like ECH-associated protein 1; Maf: musculoaponeurotic fibrosarcoma oncogene homolog; NAC: N-acetylcysteine; NOX: nicotinamide adenine dinucleotide phosphate oxidases; NADP: nicotinamide adenine dinucleotide phosphate; Nrf2: NF-E2-related factor 2; PI3K: phosphatidylinositol-3-kinase; ROS: reactive oxygen species; TCA: tricarboxylic acid.
